Conservation of the RB and Hippo signaling pathways in humans and fruit flies
Sweet DREAMs for Hippo. Frederick A. Dick, et al. Genes Dev. 2011 May 1;25(9):889-894. PMC3084021, F1

Conservation of the RB and Hippo signaling pathways in humans and fruit flies. (A) Illustration of the RB pathway from cyclin-dependent kinases to RB family proteins and E2Fs. The names of family members from Drosophila melanogaster and Homo sapiens are indicated. Note that RB family proteins recruit corepressor complexes to E2F promoters using their pocket domain. In the case of p130 (humans) and Rbf2 (fruit fly), the corepressor includes the MuvB core components that assemble into the DREAM and dREAM complexes, respectively. (B) Components of the Hippo pathway are similarly diagrammed, with the names of fruit fly and human counterparts included.

Text mining of the figure suggests these Homo sapiens genes: CDK4, CDK2, MCM3, MST1, LATS2
